Reaction: acetyl-CoA (MNXM1104266) + 5,6,7,8-tetrahydrosarcinapterin (MNXM1462) + H(+) (MNXM1) = 5-methyltetrahydrosarcinapterin (MNXM38238) + carbon monoxide(1+) (MNXM726638) + CoA (MNXM727276)
Mass and charge balanced.

The same reaction in each source database:
- ModelSEED: Acetyl-CoA + H+ + tetrahydrosarcinapterin = CoA + CO + 5-Methyl-H4SPT

Names: acetyl-CoA decarbonylase / synthase (ACDS)

Source identifiers: ModelSEED rxn40084
MetaNetX MNXR183316
